# OCLN signalling
Organism: Mus musculus
Source: CellChatDB v2

Ligand -> receptor pairs (+ joins subunits):
1. Ocln -> Ocln (cell-cell contact; KEGG: mmu04514)

Ligand-side genes: Ocln (Occludin)
Receptor genes: Ocln (Occludin)